proto-zwittermicin A-L-alaninyl-[PKS] (cpd35589) in ModelSEED biochemistry

formula C36H64N11O20PR3S, charge 1; SMILES *CC(=O)N[C@@H](CC(N)=O)C(=O)N[C@H](CO)[C@@H](O)C[C@H](O)[C@H]([NH3+])[C@H](O)[C@@H](O)C(=O)N[C@@H](CNC(N)=O)C(=O)N[C@@H](C)C(=O)SCCNC(=O)CCNC(=O)[C@H](O)C(C)(C)COP(=O)([O-])OC[C@H]([NH2+]*)C(*)=O

Synonyms: proto-zwittermicin A-L-alanyl-[PKS]

MetaCyc CPD-18264

Formed in:
- 8 NADPH + O2 + L-Alanine + L-Serine + 12 H+ + Malonyl-CoA + L-Asparagine + Albizziin + Fatty-Acids + Polyketide-ACP-Proteins + Hydroxymalonyl-ACP + Aminomalonyl-PCP <=> 9 H2O + 8 NADP + CoA + 2 CO2 + 2 ACP + proto-zwittermicin A-L-alaninyl-[PKS] (rxn45823)
Consumed in:
- NADPH + O2 + L-Methionine + L-Leucine + proto-zwittermicin A-L-alaninyl-[PKS] <=> 2 H2O + NADP + Polyketide-ACP-Proteins + proto-zwittermicin A + pyruvoyl-L-leucyl-L-methionine (rxn47275)